L-Homoserine exchange in an organism that the file does not name
Subsystem of OptFlux repository model iAK692, a genome-scale metabolic model of an organism that the file does not name. It holds 2 reactions.

- L-homoserine [cytosol] <-> L-homoserine [extra_organism]. L-homoserine transport via diffusion (extracellular to periplasm), no gene assigned. Closed in the default model.
Boundary reactions, extra_organism, closed by default: L-homoserine.